Receptor: COL18A1
Organism: Homo sapiens
Protein name: Collagen alpha-1(XVIII) chain

Ligands in cell-cell communication lists:
1. GPC1 (Glypican-1): listed by Cellinker (via LIANA), HPMR (via LIANA); most lists have ligand and receptor the other way round
2. GPC4 (Glypican-4): listed by Cellinker (via LIANA); most lists have ligand and receptor the other way round